Curated chemical-gene interactions, Comparative Toxicogenomics Database
Organism: Homo sapiens

The compound results in increased expression of mRNA:
- NFE2L2 (PMID 26862668)

Compound: 2-methyl-1,4-hydroquinone (MeSH C062397)
